Organism: Deinococcus radiodurans (strain ATCC 13939 / DSM 20539 / JCM 16871 / CCUG 27074 / LMG 4051 / NBRC 15346 / NCIMB 9279 / VKM B-1422 / R1)

Member: S-adenosylmethionine:tRNA ribosyltransferase-isomerase, gene queA (DR_1577), UniProt Q9RU19, EC 2.4.99.17
  7-aminomethyl-7-carbaguanosine(34) in tRNA + S-adenosyl-L-methionine = epoxyqueuosine(34) in tRNA + adenine + L-methionine + 2 H(+) [RHEA:32155]
  Location: Cytoplasm
  Evidence for the pathway: by sequence model
Member: Queuine tRNA-ribosyltransferase, gene tgt (DR_2578), UniProt Q9RRB5, EC 2.4.2.29
  7-aminomethyl-7-carbaguanine + guanosine(34) in tRNA = 7-aminomethyl-7-carbaguanosine(34) in tRNA + guanine [RHEA:24104]
  Cofactors: Zn(2+)
  Function: Catalyzes the base-exchange of a guanine (G) residue with the queuine precursor 7-aminomethyl-7-deazaguanine (PreQ1) at position 34 (anticodon wobble position) in tRNAs with GU(N) anticodons (tRNA-Asp, -Asn, -His and -Tyr). Catalysis occurs through a double-displacement mechanism. The nucleophile active site attacks the C1' of nucleotide 34 to detach the guanine base from the RNA, forming a covalent enzyme-RNA intermediate. The proton acceptor active site deprotonates the incoming PreQ1, allowing a nucleophilic attack on the C1' of the ribose to form the product. After dissociation, two additional enzymatic reactions on the tRNA convert PreQ1 to queuine (Q), resulting in the hypermodified nucleoside queuosine (7-(((4,5-cis-dihydroxy-2-cyclopenten-1-yl)amino)methyl)-7-deazaguanosine).
  Evidence for the pathway: by sequence model

Pathway: tRNA-queuosine biosynthesis (trna modification) in Deinococcus radiodurans (strain ATCC 13939 / DSM 20539 / JCM 16871 / CCUG 27074 / LMG 4051 / NBRC 15346 / NCIMB 9279 / VKM B-1422 / R1).
